A lipid-related gene of Arabidopsis thaliana (LIPID MAPS Proteome Database).

GO function: lipid binding (IEA)
GO process: lipid transport (IEA)
GO component: anchored component of membrane (TAS)
Domains: Bifunctional inhibitor/plant lipid transfer protein/seed storage helical domain; Plant lipid transfer protein/Par allergen

Together, these records describe AT1G36150, Bifunctional inhibitor/lipid-transfer protein/seed storage 2S albumin superfamily protein (Arabidopsis thaliana).